Candidate Homo sapiens genes, from OCR of the figure and alias matching: ADIPOR1, ADIPOR2, PPARA
Candidate Mus musculus genes, from OCR of the figure and alias matching: Adipor1, Adipor2, Ppara

Caption: Mechanism of adiponectin actions in prevention of insulin resistance and diabetes. Adiponectin actions are mediated by its interaction with adiponectin receptors 1 and 2 (AdipoR1 and AdipoR2). AdipoR1 is tightly associated with the activation of AMP-activated protein kinase (AMPK) pathway, while AdipoR2 appears to be linked to activation of peroxisome proliferator-activated receptor alpha (PPARα) pathway. AdipoR1 and AdipoR2 are expressed predominantly in skeletal muscle and liver respectively. However, both receptors express in other major organs as well. Adiponectin exerts its metabolic effects on the skeletal muscle mainly by activating the AdipoR1-AMPK signalling pathway. It boosts insulin sensitivity by stimulating glucose uptake and fatty acid oxidation, and also stimulates the expression of target genes leading to an increase in mitochondrial biogenesis while markedly reduces oxidative stress. In the pancreas, it stimulates glucose-induced insulin secretion through activation of fatty-acid oxidation and prevention of beta cell apoptosis. In case of liver, adiponectin induces fatty acid oxidation while reduces glucose production, fat formation and fatty acid uptake through activation of AdipoR2-PPARα signalling pathway; thereby exerting an insulin sensitizing effect on this organ. In adipose tissue, it exerts insulin sensitizing property by its anti-inflammatory action combined to a rise in glucose uptake and also speeds up the adipogenesis process.
Paper: Adiponectin gene polymorphisms associated with diabetes mellitus: A descriptive review. Mithu Howlader, et al. Heliyon. 2021 Aug;7(8):e07851. PMC8387910, F1
Pathway figure: Adiponectin gene polymorphisms associated with diabetes mellitus: A descriptive review
